Methane metabolism in Corynebacterium striatum
Subsystem of iCstrKCNa01FB23 (BioModels MODEL2304270005), a genome-scale metabolic model of Corynebacterium striatum. It holds 18 reactions and 27 genes.

reaction | equation | compartment | EC | gene rule | PMID
ACKr: Acetate kinase | Acetate + ATP <-> Acetyl phosphate + ADP | cytosol | 2.7.2.15 | WP_086890658 or WP_086890663 | -
PTAr: Phosphotransacetylase | Acetyl-CoA + Phosphate <-> Acetyl phosphate + Coenzyme A | cytosol | 2.3.1.8 | WP_086890662 | -
ALDD1: Aldehyde dehydrogenase  formaldehyde  NAD | Formaldehyde + H2O + Nicotinamide adenine dinucleotide -> Formate + 2 H+ + Nicotinamide adenine dinucleotide - reduced | cytosol | 1.2.1.46 | WP_086891518 or WP_086892196 | -
FDH: Formate dehydrogenase | Formate + Nicotinamide adenine dinucleotide -> CO2 + Nicotinamide adenine dinucleotide - reduced | cytosol | 1.2.1.2 | WP_086891654 or WP_086892071 | -
HPYRRx: Hydroxypyruvate reductase (NADH) | H+ + Hydroxypyruvate + Nicotinamide adenine dinucleotide - reduced -> (R)-Glycerate + Nicotinamide adenine dinucleotide | cytosol | 1.1.1.81 | WP_086890889 | -
GLYCK2: Glycerate kinase | ATP + (R)-Glycerate -> D-Glycerate 2-phosphate + ADP + H+ | cytosol | 2.7.1.31 | WP_086891114 | -
ENO: Enolase | D-Glycerate 2-phosphate <-> H2O + Phosphoenolpyruvate | cytosol | 4.2.1.11 | WP_086891700 | -
PPC: Phosphoenolpyruvate carboxylase | CO2 + H2O + Phosphoenolpyruvate -> H+ + Oxaloacetate + Phosphate | cytosol | 4.1.1.31 | WP_086891991 | -
MDH: Malate dehydrogenase | L-Malate + Nicotinamide adenine dinucleotide <-> H+ + Nicotinamide adenine dinucleotide - reduced + Oxaloacetate | cytosol | 1.1.1.37 | WP_086890518 or WP_086890870 | -
PGM: Phosphoglycerate mutase | D-Glycerate 2-phosphate <-> 3-Phospho-D-glycerate | cytosol | 5.4.2.12 | WP_086890577 or WP_086892122 or WP_086892498 | -
PGCD: Phosphoglycerate dehydrogenase | 3-Phospho-D-glycerate + Nicotinamide adenine dinucleotide -> 3-Phosphohydroxypyruvate + H+ + Nicotinamide adenine dinucleotide - reduced | cytosol | 1.1.1.95 | WP_086891503 | -
PSERT: Phosphoserine transaminase | 3-Phosphohydroxypyruvate + L-Glutamate -> 2-Oxoglutarate + O-Phospho-L-serine | cytosol | 2.6.1.52 | WP_086891783 | -
PSP_L: Phosphoserine phosphatase (L-serine) | H2O + O-Phospho-L-serine -> Phosphate + L-Serine | cytosol | 3.1.3.3 | WP_005531569 or WP_086892141 or WP_086892350 | -
GHMT2r: Glycine hydroxymethyltransferase, reversible | L-Serine + 5,6,7,8-Tetrahydrofolate <-> Glycine + H2O + 5,10-Methylenetetrahydrofolate | cytosol | 2.1.2.1 | WP_086891688 | -
PGM_1: Phosphoglycerate mutase | 3-Phospho-D-glycerate <-> D-Glycerate 2-phosphate | cytosol | 5.4.2.12 | WP_086890896 | -
FBA: Fructose-bisphosphate aldolase | D-Fructose 1,6-bisphosphate <-> Dihydroxyacetone phosphate + Glyceraldehyde 3-phosphate | cytosol | 4.1.2.13 | WP_086890654 | -
FBP: Fructose-bisphosphatase | D-Fructose 1,6-bisphosphate + H2O -> D-Fructose 6-phosphate + Phosphate | cytosol | 3.1.3.11 | WP_086891678 or WP_086891811 | -
PFK: Phosphofructokinase | ATP + D-Fructose 6-phosphate -> ADP + D-Fructose 1,6-bisphosphate + H+ | cytosol | 2.7.1.11 | WP_086891521 | -

Genes: WP_086890658, WP_086890663, WP_086891518, WP_086892196, WP_086891700, WP_086890654, WP_086891678, WP_086891811, WP_086891654, WP_086892071, WP_086891688, WP_086891114, WP_086890889, WP_086890518, WP_086890870, WP_086891521, WP_086891503, WP_086890577, WP_086892122, WP_086892498, WP_086890896, WP_086891991, WP_086891783, WP_005531569, WP_086892141, WP_086892350, WP_086890662